Organism: Pseudomonas aeruginosa PAO1
Location: Cytoplasmic Membrane
General function: protein lipoylation, lipoprotein biosynthetic process
Specific function: transferase activity, transferring glycosyl groups

Reactions:
L-1-PHOSPHATIDYL-GLYCEROL => PAMDB120467
L-1-PHOSPHATIDYL-GLYCEROL => sn-glycerol 1-phosphate

Gene Ontology:
Component: membrane
Function: transferase activity, transferring glycosyl groups
Process: protein lipoylation; lipoprotein biosynthetic process

Protein: prolipoprotein diacylglyceryl transferase (lgt, PA0341); also called umpA